Phosphopentomutase (gene DEOB, UniProt Q4L817, HMDBP12288); also called Phosphodeoxyribomutase

Organism: Staphylococcus haemolyticus JCSC1435
EC: 5.4.2.7
Specific function: Phosphotransfer between the C1 and C5 carbon atoms of pentose.
Domains: Metalloenzyme (PF01676)

Associated metabolites:
2-Deoxy-D-ribose

Pathways:
5-phospho-alpha-D-ribose 1-diphosphate biosynthesis; pentose phosphate pathway; Purine metabolism (map00230)

Gene Ontology:
Biological process: deoxyribonucleotide catabolic process; 5-phosphoribose 1-diphosphate biosynthetic process; cellular metabolic compound salvage
Cellular component: cytoplasm
Molecular function: magnesium ion binding; manganese ion binding; phosphopentomutase activity

References:
PMID 16237012